Data on one enzyme class from the literature (BRENDA) (part 1 of 7)
Reaction: Selective cleavage of Arg-/-Ala and Arg-/-Val bonds in factor IX to form factor IXa

Natural substrates and products:
- factor IX + H2O -> ? (activation of Factor IX in the intrinsic coagulation cascade); Bos taurus, Homo sapiens [Lindquist 1978, Scott 1986, Sinha 1985, Meijers 1988, Van der Graaf 1983, Koide 1976, Fujikawa 1974, Sinha 1987, Kam 1988]
- factor IX + H2O -> activated factor IX + ?; Homo sapiens, Mus musculus, Rattus norvegicus [Rezaie 2006, Miller 2007, Lazarova 2006, Mitchell 2007, Luszczak 2011, Cheng 2010, Navaneetham 2010, Whelihan 2010, Liu 2019, Leiderman 2016, Wang 2017, Ge 2018, Waters 2015, Zucker 2016, Al-Horani 2015]
- factor IX + H2O -> activated factor IX + ? (factor XIa has a role in the intrinsic pathway of coagulation, and plays a significant role in venous thrombosis); Homo sapiens [Lin 2006]
- factor IX + H2O -> factor IXa + ?; Homo sapiens [Fradera 2012, Pinto 2015, Corte 2015, Puy 2015, Cho 2013, Ataullakhanov 2013, Argade 2014, Hangeland 2014, Faid 2014]
- factor IX + H2O -> factor IXa + ? (after binding to factor XIa, factor IX undergoes a single cleavage to form the intermediate factor IXalpha. FIXalpha then rebinds to the A3 domain to undergo a second cleavage, generating factor IXalphabeta); Homo sapiens [Gailani 2014]
- factor IX + H2O; comment, then products: factor XIa is essential for the optimal activation of FIX activated factor IX + (not stated); Homo sapiens [Sinha 2007]
- factor IX + H2O; comment, then products: two forms of activated factor XI are generated during coagulation, and each half of a factor XIa dimer behaves as an independent enzyme with respect to factor IX activated factor IX + (not stated); Homo sapiens [Smith 2008]
- factor V + H2O -> activated factor V + ? (fXIa cleaves COOH-terminal to R306, possibly at the fXa/plasmin cleavage site R348); Homo sapiens [Whelihan 2010]
- factor VIII + H2O -> activated factor VIII + ? (fXIa initially cleaves at R740 and R372 in the heavy chain and also makes several A3 cleavages most notably at R1652 and R1721); Homo sapiens [Whelihan 2010]
- pro-HGF + H2O -> ? (the enzyme may regulate processes that involve the HGF/c-Met pathway, such as tissue repair and angiogenesis); Homo sapiens [Peek 2002]
- prochemerin + H2O -> chemerin + ?; Homo sapiens [Meijers 2018]
- prochemerin chem163S + H2O -> chemerin chem162R + chermerin chem158K (prochemerin is activated by a series of C-terminal proteolytic cleavages resulting in diverse chemerin forms with different levels of activity); Homo sapiens [Ge 2018]
- proteinase-activated receptor 1E + H2O -> ?; Rattus norvegicus [Liu 2019]
- tissue factor pathway inhibitor + H2O -> ? (the cleavage of the protein occurs between the Kunitz (K)1 and K2 domains (Lys86/Thr87) and at the active sites of the K2 (Arg107/Gly108) and K3 (Arg199/Ala200) domains); Homo sapiens [Puy 2015]

Substrates and products:
- FXI contains 4 apple domains that form a disk structure with extensive interfaces at the base of the catalytic domain. Binding of FXI to platelets requires residues in the FXI A3 domain. Platelets bind and spread on glass coated with FXI; Homo sapiens [Emsley 2010]
- FXI is a homodimer, with each subunit containing four apple domains and a protease domain: the apple domains form a disk structure with binding sites for platelets; Homo sapiens [Gailani 2009]
- a conformational transition accompanies conversion of factor XI to factor XIa that conceals the Apple 3 domain zymogen factor XI platelet binding site and exposes the factor XIa platelet binding site within the catalytic domain possibly comprising residues Cys527-Cys542; Homo sapiens [Miller 2007]
- beta-branching of the side chain of residue 193 is deleterious for interactions with 4-aminobenzamidine, diisopropylfluorphosphate, and amidolytic substrates, situations where no S2'-P2' interactions are involved, overview; Homo sapiens [Schmidt 2008]
- not: fibrin; Homo sapiens [Scott 1986]
- platelets bind and spread on glass coated with FXI. Platelets from ApoER2-deficient mice do not bind FXI; Mus musculus [Emsley 2010]
- specific and saturable zinc-dependent FXIa binding is demonstrated to 250 sites per activated platelet and 6.5 sites per umbilical vein endothelial cell. No binding to HEK293 cells is detected; Homo sapiens [Baird 2002]
- amyloid beta-protein + H2O cleaves cell adhesion RHDS sequence; products: (not stated); Homo sapiens [Saportio-Irwin 1995]
- benzyloxycarbonyl-Gly-Pro-4-nitroanilide + H2O -> benzyloxycarbonyl-Gly-Pro + 4-nitroaniline; Homo sapiens [Kalwant 1991]
- benzyloxycarbonyl-Gly-Pro-p-nitroanilide -> benzyloxycarbonyl-Gly-Pro + p-nitroaniline; Homo sapiens [Kalwant 1991]
- beta-2-glycoprotein I + H2O -> clipped beta-2-glycoprotein I (cleavage at Lys317-Thr318); Homo sapiens [Shi 2005]
- Boc-Glu(OBzl)-Ala-Arg-4-methylcoumaryl-7-amide + H2O -> Boc-Glu(OBzl)-Ala-Arg + 7-amino-4-methylcoumarin; Homo sapiens [Navaneetham 2010]
- D-Ile-Pro-Arg-4-nitroanilide + H2O -> D-Ile-Pro-Arg + 4-nitroaniline (substrate S-2288); Homo sapiens [Schmidt 2008]
- D-LPRANSNH-C3H7 + H2O -> D-LPR + ANSNH-C3H7; Homo sapiens [Ge 2018]
- factor fIX + H2O -> ? (factor IX); Homo sapiens [Ogawa 2005]
- factor IX + H2O -> activated factor IX + ?; Homo sapiens [Emsley 2010, Su 2011, Carrieri 2011, Lu 2015]
- factor IX + H2O -> activated factor IX + ? (FXI is converted to the active protease by cleavage of the Arg369-Ile370 bond on each subunit. This converts the catalytic domains to the active forms, and unmasks exosites on the apple domains required for FIX binding); Homo sapiens [Gailani 2009]
- factor IX + H2O -> activated factor IX + ? (cleavage at Ala145 and Ala180); Homo sapiens [Schmidt 2008]
- factor IX + H2O -> activated factor IX + ? (model for factor IX activation in which FXIa binds to activated platelets by one chain of the dimer, while binding to factor IX through the other); Homo sapiens [Gailani 2001]
- factor IX + H2O -> activated factor IX + ? (natural cleavage sites on FIX performed by FXIa, overview); Homo sapiens [Lin 2006]
- factor IX + H2O -> factor IXa + ?; Homo sapiens [Sinha 2004, Sinha 2005]
- factor IX + H2O -> factor IXa + ? (FIX); Homo sapiens [Pedicord 2004]
- factor IX + H2O -> factor IXa + peptide; Bos taurus, Homo sapiens [Lindquist 1978, Scott 1986, Sinha 1985, Meijers 1988, Van der Graaf 1983, Koide 1976, Sinha 1987, Kam 1988, Baird 2002]
- factor IX + H2O -> factor IXa + peptide (product: containing 50% carbohydrate); Bos taurus [Fujikawa 1974]
- factor IX + H2O cleavage at Ala145 and Ala180, activity of wild-type and mutant enzymes with wild-type and mutant substrate, overview; products: activated factor IX +; Homo sapiens [Smith 2008]
- factor IX + H2O cleavage of Arg145-Ala146, and Arg180-Val181, macromolecular substrate-binding exosites on both the heavy and light chains of factor XIa mediate the formation of the Michaelis complex required for factor IX-activation, mechanisms of activation, overview; products: activated factor IX +; Homo sapiens [Sinha 2007]
- factor IX + H2O factor XIa is essential for the optimal activation of FIX; products: activated factor IX +; Homo sapiens [Sinha 2007]
- factor IX + H2O two forms of activated factor XI are generated during coagulation, and each half of a factor XIa dimer behaves as an independent enzyme with respect to factor IX; products: activated factor IX +; Homo sapiens [Smith 2008]
- factor IX 10-mer + H2O -> ?; Homo sapiens [Ge 2018]
- factor IX mutant G317E + H2O -> ?; Homo sapiens [Lu 2015]
- factor IX mutant G317R + H2O -> ?; Homo sapiens [Lu 2015]
- factor XI + H2O -> activated factor XI + ?; Homo sapiens [Baglia 2000]
- Fibrinogen + H2O -> ? (Aalpha-chain and Bbeta-chain, gamma-chain after prolonged incubation); Homo sapiens [Scott 1986]
- Gly-Gly-L-Arg-7-amido-4-methylcoumarin + H2O -> Gly-Gly-L-Arg + 7-amino-4-methylcoumarin; Mus musculus [Cheng 2010]
- kininogen + H2O -> ?; Homo sapiens [Scott 1986, Emsley 2010]
- kininogen + H2O -> ? (binding to the A2 domain of FXI); Homo sapiens [Gailani 2009]
- L-Glu-L-Glu-L-Pro-L-Arg-4-nitroanilide + H2O -> L-Glu-L-Glu-L-Pro-L-Arg + 4-nitroaniline (S-2366); Homo sapiens [Al-Horani 2015]
- L-pyro-Glu-Pro-Arg-4-nitroanilide + H2O -> L-pyro-Glu-Pro-Arg + 4-nitroaniline (i.e. S-2366); Homo sapiens [Navaneetham 2010]
- L-pyroGlu-L-Pro-L-Arg-4-nitroanilide + H2O -> L-pyroGlu-L-Pro-L-Arg + 4-nitroaniline; Homo sapiens [Su 2011]
- L-pyroglutamyl-L-Pro-L-Arg-4-nitroanilide + H2O -> L-pyroglutamyl-L-Pro-L-Arg + 4-nitroaniline; Homo sapiens [Gailani 2001]
- L-pyroglutamyl-L-prolyl-L-argininyl-p-nitroanilide + H2O -> L-pyroglutamyl-L-prolyl-L-arginine + p-nitroaniline; Homo sapiens [Yang 2009, Kravtsov 2009]
- L-pyroglutamyl-L-prolyl-L-arginyl-7-amido-4-methylcoumarin + H2O -> L-pyroglutamyl-L-prolyl-L-arginine + 7-amino-4-methylcoumarin; Homo sapiens [Jin 2005b]
- L-pyroglutamyl-L-prolyl-L-arginyl-p-nitroanilide + H2O -> L-pyroglutamyl-L-prolyl-L-arginine + p-nitroaniline; Homo sapiens [Jin 2005a, Pedicord 2004, Sinha 2004, Sinha 2005, Ogawa 2005, Navaneetham 2005]
- methyl-sulfonyl-D-cyclo-hexyl-glycyl-glycyl-arginine-p-nitroanilide + H2O -> methyl-sulfonyl-D-cyclo-hexyl-glycyl-glycyl-arginine + p-nitroaniline; Homo sapiens [Ogawa 2005]
- methyl-sulfonyl-D-cyclo-hexyl-glycyl-glycyl-arginine-p-nitroanilide + H2O substrate S-299; products: (not stated); Homo sapiens [Smith 2008]
- N-benzoyl-L-arginine-p-nitroanilide + H2O -> N-benzoyl-L-arginine + p-nitroaniline; Homo sapiens [Sinha 2005]
- N-Cbz-D-arginylglycyl-L-arginyl-4-nitroanilide + H2O -> N-Cbz-D-arginylglycyl-L-arginine + 4-nitroaniline; Homo sapiens [Sinha 2004]
- pefachrome Xa + H2O -> ?; Homo sapiens [Maas 2010]
- platelet glycoprotein 1balpha + H2O -> ? (binding to the A3 domain of FXI); Homo sapiens [Gailani 2009]
- pro-HGF + H2O -> ? (HGF i. e. hepatocyte growth factor, pro-HGF is processed by cleavage at two sites: Arg494-Val 495 and Arg424-His425. Cleavage at Arg424-His425 is independent of a prior cleavage at the primary kinetically preferred Arg 494-Val495 site. The mutant substrate pro-HGF(R424A/R494E) is completely resistant to cleavage); Homo sapiens [Peek 2002]
- pyroGlu-Pro-Arg-4-nitroanilide + H2O -> ? (substrate S-2366); Homo sapiens [Schmidt 2008]
- pyroGlu-Pro-Arg-4-nitroanilide + H2O substrate S-2366; products: (not stated); Homo sapiens [Smith 2008]
- pyroGlu-Pro-Arg-p-nitroanilide + H2O -> ?; Homo sapiens [Van der Graaf 1983]
- pyroglutamoyl-prolyl-arginyl-4-methylcoumarin 7-amide + H2O -> ?; Homo sapiens [Lin 2006]
- S-2366 + H2O -> ? (commercial chromogenic substrate); Homo sapiens [Rezaie 2006, Miller 2007]
- S-2366 + H2O -> ? (i.e. L-pyroglutamyl-L-prolyl-L-arginine-4-nitroanilide); Homo sapiens [Argade 2014]
- S-2366 + H2O commercial chromogenic substrate; products: (not stated); Homo sapiens [Sinha 2007]
- S2366 + H2O -> L-pyroGlu-L-Pro-L-Arg + 4-nitroaniline; Homo sapiens [Zucker 2016]
- SN-13a + H2O -> ? (specific substrate for factor XIa); Homo sapiens [Whelihan 2010]
- tert-butoxycarbonyl-Glu(O-benzyl)-Ala-Arg-7-amido-4-methylcoumarin + H2O -> tert-butoxycarbonyl-Glu(O-benzyl)-Ala-Arg + 7-amino-4-methylcoumarin; Homo sapiens [Su 2011]
- Z-Gly-Gly-Arg-7-amido-4-methylcoumarin + H2O -> Z-Gly-Gly-Arg + 7-amino-4-methylcoumarin; Homo sapiens [Kravtsov 2009]

Enzyme: EC 3.4.21.27: coagulation factor XIa.
Class: Hydrolases > Acting on peptide bonds (peptidases) > Serine endopeptidases
Synonyms: activated blood-coagulation factor XI, activated coagulation factor XIa, activated factor XI, activated factor XIa, activated plasma thromboplastin antecedent, blood coagulation factor XIa, blood-coagulation factor XI, activated, blood-coagulation factor XIa, coagulation factor XI, coagulation factor XIa, factor XI, factor XIa, factor XIa catalytic domain, FXI, FXIa, fXIaCD, More, plasma thromboplastin antecedent, prolyl endopeptidase, protease factor XIa, PTA, recombinant human FXI370-607, rhFXI370-607
Protein:
- Bos taurus, Homo sapiens, Mus musculus, Oryctolagus cuniculus, Rattus norvegicus, Canis lupus familiaris, Didelphis sp., Felis catus, Ornithorhynchus anatinus [Lindquist 1978, Scott 1986, Sinha 1985, Meijers 1988, Van der Graaf 1983, Koide 1976, Fujikawa 1974, Sinha 1987, Kam 1988, Saportio-Irwin 1995, Naito 1991, Zhang 1997, Kalwant 1991, Badellino 2000, Gailani 2001, Baglia 2000, Baird 2002, Peek 2002, Jin 2005a, Pedicord 2004, Sinha 2004, Sinha 2005, Ogawa 2005, Jin 2005b, Shi 2005]
- further papers [Sinha 2007, Lazarova 2006, Smith 2008, Mitchell 2007, Butenas 2008, Schumacher 2010, Emsley 2010, Renne 2009, Livnat 2009, Hanessian 2010, Luszczak 2011, Cheng 2010, Su 2011, Itakura 2011, Whelihan 2010, Carrieri 2011, Pinto 2015, Corte 2015, Puy 2015, Cho 2013, Ataullakhanov 2013, Argade 2014, Faid 2014, Gailani 2014, Liu 2019]
- further papers [Leiderman 2016, Lu 2015, Wang 2017, Meijers 2018, Ge 2018, Waters 2015, Zucker 2016, Al-Horani 2015]
- F11 (P03951); Homo sapiens [Navaneetham 2005, Rezaie 2006, Miller 2007, Schmidt 2008, Lin 2006, Yang 2009, Kravtsov 2009, Wang 2009, Buchanan 2008, Singh 2009, Franchini 2009, Schumacher 2010, Emsley 2010, Gailani 2009, Renne 2009, Maas 2010, Navaneetham 2010, Fradera 2012, Hangeland 2014]
- F11 (P03951) (korean woman with hereditary factor XI deficiency); Homo sapiens [Kwon 2008]

References:
[Lindquist 1978] Lindquist, P.A.; Fujikawa, K.; Davie, E.W. Activation of bovine factor IX (Christmas factor) by factor XIa (activated plasma thromboplastin antecedent) and a protease from Russells viper venom (1978), J. Biol. Chem., 253, 1902-1909.
[Scott 1986] Scott, C.F.; Mentzer, R.L.; Budzynski, A.Z.; Colman, R.W. Human factor XIa cleaves fibrinogen: effects on structure and function (1986), Arch. Biochem. Biophys., 249, 480-488.
[Sinha 1985] Sinha, D.; Koshy, A.; Seaman, F.S.; Walsh, P.N. Functional characterization of human blood coagulation factor XIa using hybridoma antibodies (1985), J. Biol. Chem., 260, 10714-10719.
[Meijers 1988] Meijers, J.C.M.; Vlooswijk, R.A.A.; Bouma, B.N. Inhibition of human blood coagulation factor XIa by C-1 inhibitor (1988), Biochemistry, 27, 959-963.
[Van der Graaf 1983] Van der Graaf, F.; Greengard, J.S.; Bouma, B.N.; Kerbiriou, D.M.; Griffin, J.H. Isolation and functional characterization of the active light chain of activated human blood coagulation factor XI (1983), J. Biol. Chem., 258, 9669-9675.
[Koide 1976] Koide, T.; Kato, H.; Davie, E.W. Bovine factor XI (plasma thromboplastin antecedent) (1976), Methods Enzymol., 45, 65-73.
[Fujikawa 1974] Fujikawa, K.; Legaz, M.E.; Kato, H.; Davie, E.W. The mechanism of activation of bovine factor IX (Christmas factor) by bovine factor XIa (activated plasma thromboplastin antecedent) (1974), Biochemistry, 13, 4508-4516.
[Sinha 1987] Sinha, D.; Seaman, F.S.; Walsh, P.N. Role of calcium ions and the heavy chain of factor XIa in the activation of human coagulation factor IX (1987), Biochemistry, 26, 3768-3775.
[Kam 1988] Kam, C.M.; Fujikawa, K.; Powers, J.C. Mechanism-based isocoumarin inhibitors for trypsin and blood coagulation serine proteases: new anticoagulants (1988), Biochemistry, 27, 2547-2557.
[Saportio-Irwin 1995] Saportio-Irwin, S.M.; Van Nostrand, W.E. Coagulation factor XIa cleaves the RHDS sequence and abolishes the cell adhesive properties of the amyloid beta-protein (1995), J. Biol. Chem., 270, 26265-26269.
[Naito 1991] Naito, K.; Fujikawa, K. Activation of human blood coagulation factor XI independent of factor XII. Factor XI is activated by thrombin and factor XIa in the presence of negatively charged surfaces (1991), J. Biol. Chem., 266, 7353-7358.
[Zhang 1997] Zhang, Y.; Scandura, J.M.; Van Nostrand, W.E.; Walsh, P.N. The mechanism by which heparin promotes the inhibition of coagulation factor XIa by protease nexin-2 (1997), J. Biol. Chem., 272, 26139-26144.
[Kalwant 1991] Kalwant, S.; Porter, A.G. Purification and characterization of human brain prolyl endopeptidase (1991), Biochem. J., 276, 237-244.
[Badellino 2000] Badellino, K.O.; Walsh, P.N. Protease nexin II interactions with coagulation factor XIa are contained within the Kunitz protease inhibitor domain of protease nexin II and the factor XIa catalytic domain (2000), Biochemistry, 39, 4769-4777.
[Gailani 2001] Gailani, D.; Ho, D.; Sun, M.F.; Cheng, Q.; Walsh, P.N. Model for a factor IX activation complex on blood platelets: dimeric conformation of factor XIa is essential (2001), Blood, 97, 3117-3122.
[Baglia 2000] Baglia, F.A.; Walsh, P.N. Thrombin-mediated feedback activation of factor XI on the activated platelet surface is preferred over contact activation by factor XIIa or factor XIa (2000), J. Biol. Chem., 275, 20514-20519.
[Baird 2002] Baird, T.R.; Walsh, P.N. The interaction of factor XIa with activated platelets but not endothelial cells promotes the activation of factor IX in the consolidation phase of blood coagulation (2002), J. Biol. Chem., 277, 38462-38467.
[Peek 2002] Peek, M.; Moran, P.; Mendoza, N.; Wickramasinghe, D.; Kirchhofer, D. Unusual proteolytic activation of pro-hepatocyte growth factor by plasma kallikrein and coagulation factor XIa (2002), J. Biol. Chem., 277, 47804-47809.
[Jin 2005a] Jin, L.; Pandey, P.; Babine, R.E.; Weaver, D.T.; Abdel-Meguid, S.S.; Strickler, J.E. Mutation of surface residues to promote crystallization of activated factor XI as a complex with benzamidine: an essential step for the iterative structure-based design of factor XI inhibitors (2005), Acta Crystallogr. Sect. D, D61, 1418-1425.
[Pedicord 2004] Pedicord, D.L.; Seiffert, D.; Blat, Y. Substrate-dependent modulation of the mechanism of factor XIa inhibition (2004), Biochemistry, 43, 11883-11888.
[Sinha 2004] Sinha, D.; Badellino, K.O.; Marcinkiewicz, M.; Walsh, P.N. Allosteric modification of factor XIa functional activity upon binding to polyanions (2004), Biochemistry, 43, 7593-7600.
[Sinha 2005] Sinha, D.; Marcinkiewicz, M.; Lear, J.D.; Walsh, P.N. Factor XIa dimer in the activation of factor IX (2005), Biochemistry, 44, 10416-10422.
[Ogawa 2005] Ogawa, T.; Verhamme, I.M.; Sun, M.F.; Bock, P.E.; Gailani, D. Exosite-mediated substrate recognition of factor IX by factor XIa. The factor XIa heavy chain is required for initial recognition of factor IX (2005), J. Biol. Chem., 280, 23523-23530.
[Navaneetham 2005] Navaneetham, D.; Jin, L.; Pandey, P.; Strickler, J.E.; Babine, R.E.; Abdel-Meguid, S.S.; Walsh, P.N. Structural and mutational analyses of the molecular interactions between the catalytic domain of factor XIa and the Kunitz protease inhibitor domain of protease nexin 2 (2005), J. Biol. Chem., 280, 36165-36175.
[Jin 2005b] Jin, L.; Pandey, P.; Babine, R.E.; Gorga, J.C.; Seidl, K.J.; Gelfand, E.; Weaver, D.T.; Abdel-Meguid, S.S.; Strickler, J.E. Crystal structures of the FXIa catalytic domain in complex with ecotin mutants reveal substrate-like interactions (2005), J. Biol. Chem., 280, 4704-4712.
[Shi 2005] Shi, T.; Giannakopoulos, B.; Iverson, G.M.; Cockerill, K.A.; Linnik, M.D.; Krilis, S.A. Domain V of beta2-glycoprotein I binds factor XI/XIa and is cleaved at Lys317-Thr318 (2005), J. Biol. Chem., 280, 907-912.
[Rezaie 2006] Rezaie, A.R.; Sun, M.F.; Gailani, D. Contributions of basic amino acids in the autolysis loop of factor XIa to serpin specificity (2006), Biochemistry, 45, 9427-9433.
[Miller 2007] Miller, T.N.; Sinha, D.; Baird, T.R.; Walsh, P.N. A catalytic domain exosite (Cys527-Cys542) in factor XIa mediates binding to a site on activated platelets (2007), Biochemistry, 46, 14450-14460.
[Sinha 2007] Sinha, D.; Marcinkiewicz, M.; Navaneetham, D.; Walsh, P.N. Macromolecular substrate-binding exosites on both the heavy and light chains of factor XIa mediate the formation of the Michaelis complex required for factor IX-activation (2007), Biochemistry, 46, 9830-9839.
[Schmidt 2008] Schmidt, A.E.; Sun, M.F.; Ogawa, T.; Bajaj, S.P.; Gailani, D. Functional role of residue 193 (chymotrypsin numbering) in serine proteases: influence of side chain length and beta-branching on the catalytic activity of blood coagulation factor XIa (2008), Biochemistry, 47, 1326-1335.
[Lazarova 2006] Lazarova, T.I.; Jin, L.; Rynkiewicz, M.; Gorga, J.C.; Bibbins, F.; Meyers, H.V.; Babine, R.; Strickler, J. Synthesis and in vitro biological evaluation of aryl boronic acids as potential inhibitors of factor XIa (2006), Bioorg. Med. Chem. Lett., 16, 5022-5027.
[Smith 2008] Smith, S.B.; Verhamme, I.M.; Sun, M.F.; Bock, P.E.; Gailani, D. Characterization of novel forms of coagulation factor XIa. Independence of factor XIa subunits in factor IX activation (2008), J. Biol. Chem., 283, 6696-6705.
[Lin 2006] Lin, J.; Deng, H.; Jin, L.; Pandey, P.; Quinn, J.; Cantin, S.; Rynkiewicz, M.J.; Gorga, J.C.; Bibbins, F.; Celatka, C.A.; Nagafuji, P.; Bannister, T.D.; Meyers, H.V.; Babine, R.E.; Hayward, N.J.; Weaver, D.; Benjamin, H.; Stassen, F.; Abdel-Meguid, S.S.; Strickler, J.E. Design, synthesis, and biological evaluation of peptidomimetic inhibitors of factor XIa as novel anticoagulants (2006), J. Med. Chem., 49, 7781-7791.
[Mitchell 2007] Mitchell, M.J.; Dai, L.; Clarke, J.B.; Bolton-Maggs, P.H.; Savidge, G.F.; Alhaq, A. Characterisation of five factor XI mutations (2007), Thromb. Haemost., 97, 884-889.
[Yang 2009] Yang, L.; Sun, M.F.; Gailani, D.; Rezaie, A.R. Characterization of a heparin-binding site on the catalytic domain of factor XIa: mechanism of heparin acceleration of factor XIa inhibition by the serpins antithrombin and C1-inhibitor (2009), Biochemistry, 48, 1517-1524.
[Kravtsov 2009] Kravtsov, D.V.; Matafonov, A.; Tucker, E.I.; Sun, M.F.; Walsh, P.N.; Gruber, A.; Gailani, D. Factor XI contributes to thrombin generation in the absence of factor XII (2009), Blood, 114, 452-458.
[Kwon 2008] Kwon, M.J.; Kim, H.J.; Bang, S.H.; Kim, S.H. Severe factor XI deficiency in a Korean woman with a novel missense mutation (Val498Met) and duplication G mutation in exon 13 of the F11 gene (2008), Blood Coagul. Fibrinolysis, 19, 679-683.
[Wang 2009] Wang, J.; Wang, X.; Dai, J.; Ding, Q.; Fu, Q.; Wang, H.; Shen, L.; Li, D. A case of factor XI deficiency caused by compound heterozygous F11 gene mutation (2009), Haemophilia, 15, 603-606.
[Buchanan 2008] Buchanan, M.S.; Carroll, A.R.; Wessling, D.; Jobling, M.; Avery, V.M.; Davis, R.A.; Feng, Y.; Xue, Y.; Oster, L.; Fex, T.; Deinum, J.; Hooper, J.N.; Quinn, R.J. Clavatadine A, a natural product with selective recognition and irreversible inhibition of factor XIa (2008), J. Med. Chem., 51, 3583-3587.
[Butenas 2008] Butenas, S.; Undas, A.; Gissel, M.T.; Szuldrzynski, K.; Zmudka, K.; Mann, K.G. Factor XIa and tissue factor activity in patients with coronary artery disease (2008), Thromb. Haemost., 99, 142-149.
[Singh 2009] Singh, A.; Harnett, M.J.; Connors, J.M.; Camann, W.R. Factor XI deficiency and obstetrical anesthesia (2009), Anesth. Analg., 108, 1882-1885.
[Franchini 2009] Franchini, M.; Manzato, F.; Salvagno, G.L.; Montagnana, M.; Lippi, G. The use of desmopressin in congenital factor XI deficiency: a systematic review (2009), Ann. Hematol., 88, 931-935.
[Schumacher 2010] Schumacher, W.A.; Luettgen, J.M.; Quan, M.L.; Seiffert, D.A. Inhibition of factor XIa as a new approach to anticoagulation (2010), Arterioscler. Thromb. Vasc. Biol., 30, 388-392.
[Emsley 2010] Emsley, J.; McEwan, P.A.; Gailani, D. Structure and function of factor XI (2010), Blood, 115, 2569-2577.
[Gailani 2009] Gailani, D.; Smith, S.B. Structural and functional features of factor XI (2009), J. Thromb. Haemost., 7 Suppl 1, 75-78.
[Renne 2009] Renne, T.; Oschatz, C.; Seifert, S.; Mueller, F.; Antovic, J.; Karlman, M.; Benz, P.M. Factor XI deficiency in animal models (2009), J. Thromb. Haemost., 7 Suppl 1, 79-83.
[Maas 2010] Maas, C.; Meijers, J.C.; Marquart, J.A.; Bakhtiari, K.; Weeterings, C.; de Groot, P.G.; Urbanus, R.T. Activated factor V is a cofactor for the activation of factor XI by thrombin in plasma (2010), Proc. Natl. Acad. Sci. USA, 107, 9083-9087.
[Livnat 2009] Livnat, T.; Tamarin, I.; Mor, Y.; Winckler, H.; Horowitz, Z.; Korianski, Y.; Bar-Zakay, B.; Seligsohn, U.; Salomon, O. Recombinant activated factor VII and tranexamic acid are haemostatically effective during major surgery in factor XI-deficient patients with inhibitor antibodies (2009), Thromb. Haemost., 102, 487-492.
[Hanessian 2010] Hanessian, S.; Larsson, A.; Fex, T.; Knecht, W.; Blomberg, N. Design and synthesis of macrocyclic indoles targeting blood coagulation cascade Factor XIa (2010), Bioorg. Med. Chem. Lett., 20, 6925-6928.
[Luszczak 2011] Luszczak, J.; Undas, A.; Gissel, M.; Olszowska, M.; Butenas, S. Activated factor XI and tissue factor in aortic stenosis: links with thrombin generation (2011), Blood Coagul. Fibrinolysis, 22, 473-479.
[Cheng 2010] Cheng, Q.; Tucker, E.; Pine, M.; Sisler, I.; Matafonov, A.; Sun, M.; White-Adams, T.; Smith, S.; Hanson, S.; McCarty, O.; Renne, T.; Gruber, A.; Gailani, D. A role for factor XIIa-mediated factor XI activation in thrombus formation in vivo (2010), Blood, 116, 3981-3989.
[Navaneetham 2010] Navaneetham, D.; Sinha, D.; Walsh, P.N. Mechanisms and specificity of factor XIa and trypsin inhibition by protease nexin 2 and basic pancreatic trypsin inhibitor (2010), J. Biochem., 148, 467-479.
[Su 2011] Su, Y.C.; Miller, T.N.; Navaneetham, D.; Schoonmaker, R.T.; Sinha, D.; Walsh, P.N. The role of factor XIa (FXIa) catalytic domain exosite residues in substrate catalysis and inhibition by the Kunitz protease inhibitor domain of protease nexin 2 (2011), J. Biol. Chem., 286, 31904-31914.
[Itakura 2011] Itakura, A.; Verbout, N.G.; Phillips, K.G.; Insall, R.H.; Gailani, D.; Tucker, E.I.; Gruber, A.; McCarty, O.J. Activated factor XI inhibits chemotaxis of polymorphonuclear leukocytes (2011), J. Leukoc. Biol., 90, 923-927.
[Whelihan 2010] Whelihan, M.F.; Orfeo, T.; Gissel, M.T.; Mann, K.G. Coagulation procofactor activation by factor XIa (2010), J. Thromb. Haemost., 8, 1532-1539.
[Carrieri 2011] Carrieri, C.; Galasso, R.; Semeraro, F.; Ammollo, C.; Semeraro, N.; Colucci, M. The role of thrombin activatable fibrinolysis inhibitor and factor XI in platelet-mediated fibrinolysis resistance: A thromboelastographic study in whole blood (2011), J. Thromb. Haemost., 9, 154-162.
[Fradera 2012] Fradera, X.; Kazemier, B.; Carswell, E.; Cooke, A.; Oubrie, A.; Hamilton, W.; Dempster, M.; Krapp, S.; Nagel, S.; Jestel, A. High-resolution crystal structures of factor XIa coagulation factor in complex with nonbasic high-affinity synthetic inhibitors (2012), Acta Crystallogr. Sect. F, 68, 404-408.
[Pinto 2015] Pinto, D.J.; Smallheer, J.M.; Corte, J.R.; Austin, E.J.; Wang, C.; Fang, T.; Smith, L.M.; Rossi, K.A.; Rendina, A.R.; Bozarth, J.M.; Zhang, G.; Wei, A.; Ramamurthy, V.; Sheriff, S.; Myers, J.E.; Morin, P.E.; Luettgen, J.M.; Seiffert, D.A.; Quan, M.L.; Wexler, R.R. Structure-based design of inhibitors of coagulation factor XIa with novel P1 moieties (2015), Bioorg. Med. Chem. Lett., 25, 1635-1642.
[Corte 2015] Corte, J.; Fang, T.; Hangeland, J.; Friends, T.; Rendina, A.; Luettgen, J.; Bozarth, J.; Barbera, F.; Rossi, K.; Wei, A.; Ramamurthy, V.; Morin, P.; Seiffert, D.; Wexler, R.; Quan, M. Pyridine and pyridinone-based factor XIa inhibitors (2015), Bioorg. Med. Chem. Lett., 25, 925-930.
[Puy 2015] Puy, C.; Tucker, E.I.; Matafonov, A.; Cheng, Q.; Zientek, K.D.; Gailani, D.; Gruber, A.; McCarty, O.J. Activated factor XI increases the procoagulant activity of the extrinsic pathway by inactivating tissue factor pathway inhibitor (2015), Blood, 125, 1488-1496.
[Cho 2013] Cho, J.; Kim, J.; Jung, S.; Kang, N. Characterization of binding mode for human coagulation factor XI (FXI) inhibitors (2013), Bull. Korean Chem. Soc., 34, 1212-1220.
[Ataullakhanov 2013] Ataullakhanov, F.; Dashkevich, N.; Negrier, C.; Panteleev, M. Factor XI and traveling waves: The key to understanding coagulation in hemophilia? (2013), Expert Rev. Hematol., 6, 111-113.
[Argade 2014] Argade, M.D.; Mehta, A.Y.; Sarkar, A.; Desai, U.R. Allosteric inhibition of human factor XIa: discovery of monosulfated benzofurans as a class of promising inhibitors (2014), J. Med. Chem., 57, 3559-3569.
[Hangeland 2014] Hangeland, J.J.; Friends, T.J.; Rossi, K.A.; Smallheer, J.M.; Wang, C.; Sun, Z.; Corte, J.R.; Fang, T.; Wong, P.C.; Rendina, A.R.; Barbera, F.A.; Bozarth, J.M.; Luettgen, J.M.; Watson, C.A.; Zhang, G.; Wei, A.; Ramamurthy, V.; Morin, P.E.; Bisacchi, G.S.; Subramaniam, S.; Arunachalam, P.; Mathur, A.; Seiffert, D. Phenylimidazoles as potent and selective inhibitors of coagulation factor XIa with in vivo antithrombotic activity (2014), J. Med. Chem., 57, 9915-9932.
[Faid 2014] Faid, V.; Denguir, N.; Chapuis, V.; Bihoreau, N.; Chevreux, G. Site-specific N-glycosylation analysis of human factor XI: Identification of a noncanonical NXC glycosite (2014), Proteomics, 14, 2460-2470.
[Gailani 2014] Gailani, D.; Geng, Y.; Verhamme, I.; Sun, M.; Bajaj, S.; Messer, A.; Emsley, J. The mechanism underlying activation of factor IX by factor XIa (2014), Thromb. Res., 133, S48-S51.
[Liu 2019] Liu, W.; Hashimoto, T.; Yamashita, T.; Hirano, K. Coagulation factor XI induces Ca2+ response and accelerates cell migration in vascular smooth muscle cells via proteinase-activated receptor 1 (2019), Am. J. Physiol. Cell Physiol., 316, C377-C392 .
[Leiderman 2016] Leiderman, K.; Chang, W.C.; Ovanesov, M.; Fogelson, A.L. Synergy between tissue factor and exogenous factor XIa in initiating coagulation (2016), Arterioscler. Thromb. Vasc. Biol., 36, 2334-2345 .
[Lu 2015] Lu, Q.; Yang, L.; Manithody, C.; Wang, X.; Rezaie, A.R. Expression and characterization of Gly-317 variants of factor IX causing variable bleeding in hemophilia B patients (2015), Biochemistry, 54, 3814-3821 .
[Wang 2017] Wang, C.; Corte, J.R.; Rossi, K.A.; Bozarth, J.M.; Wu, Y.; Sheriff, S.; Myers, J.E.; Luettgen, J.M.; Seiffert, D.A.; Wexler, R.R.; Quan, M.L. Macrocyclic factor XIa inhibitors (2017), Bioorg. Med. Chem. Lett., 27, 4056-4060 .
[Meijers 2018] Meijers, J. Prochemerin processing by factor XIa (2018), Blood, 131, 275-276 .
[Ge 2018] Ge, X.; Yamaguchi, Y.; Zhao, L.; Bury, L.; Gresele, P.; Berube, C.; Leung, L.L.; Morser, J. Prochemerin cleavage by factor XIa links coagulation and inflammation (2018), Blood, 131, 353-364 .
[Waters 2015] Waters, E.K.; Hilden, I.; Sorensen, B.B.; Ezban, M.; Holm, P.K. Thrombin generation assay using factor XIa to measure factors VIII and IX and their glycoPEGylated derivatives is robust and sensitive (2015), J. Thromb. Haemost., 13, 2041-2052 .
[Zucker 2016] Zucker, M.; Seligsohn, U.; Yeheskel, A.; Mor-Cohen, R. An allosteric disulfide bond is involved in enhanced activation of factor XI by protein disulfide isomerase (2016), J. Thromb. Haemost., 14, 2202-2211 .
[Al-Horani 2015] Al-Horani, R.A.; Gailani, D.; Desai, U.R. Allosteric inhibition of factor XIa. Sulfated non-saccharide glycosaminoglycan mimetics as promising anticoagulants (2015), Thromb. Res., 136, 379-387 .